Organism: Homo sapiens

Regulation collected from pathway and interaction resources:
- DPP4 (Dipeptidyl peptidase 4) activates [this gene product] [CellPhoneDB, HPRD, SPIKE, Wang; PMID 11390394, 18275857]
- CTSG (Cathepsin G) acts on [this gene product] [HPRD, HPRD-phos; PMID 11241273]
- ESR1 (Estrogen receptor) activates [this gene product] [SPIKE; PMID 16912174]
- FN1 (Fibronectin) activates [this gene product] [HPRD, Wang; PMID 11023498]
- Signalling regulators without a cited paper, each inhibits [this gene product]: ABL1, GNB1, GNG2, GRK2, GRK6, RGS13, RGS16, SLIT2 [Wang]
- Signalling regulators without a cited paper, each activates [this gene product]: ADIPOQ, ARNT, CCL5, CD14, CD44, CMKLR2, CREB3, CSF3, DNMT3B, HIF1A, IFNA1, IFNG, IL13, IL17A, IL18, IL1A, IL2, IL6, ITCH, MBP, PPARA, TGFB1, TLR2, YY1 [Wang]
- NFKB1 complex induces transcription of [this gene product] [CytReg, ExTRI, GEREDB, TRRUST; PMID 15470505, 16166627, 17530707, 20923761, 23042611, 23098564]
- NFKB1+NFKB2 complex induces transcription of [this gene product] [CytReg, ExTRI, GEREDB, TRRUST; PMID 15470505, 16166627, 17530707, 20923761, 23042611, 23098564]
- NFKB1+REL complex induces transcription of [this gene product] [CytReg, ExTRI, GEREDB, TRRUST; PMID 15470505, 16166627, 17530707, 20923761, 23042611, 23098564]
- NFKB1+RELA complex induces transcription of [this gene product] [CytReg, ExTRI, GEREDB, TRRUST; PMID 15470505, 16166627, 17530707, 20923761, 23042611, 23098564]
- NFKB1+RELB complex induces transcription of [this gene product] [CytReg, ExTRI, GEREDB, TRRUST; PMID 15470505, 16166627, 17530707, 20923761, 23042611, 23098564]
- NFKB2 complex induces transcription of [this gene product] [CytReg, ExTRI, GEREDB, TRRUST; PMID 15470505, 16166627, 17530707, 20923761, 23042611, 23098564]
- NFKB2+REL complex induces transcription of [this gene product] [CytReg, ExTRI, GEREDB, TRRUST; PMID 15470505, 16166627, 17530707, 20923761, 23042611, 23098564]
- NFKB2+RELA complex induces transcription of [this gene product] [CytReg, ExTRI, GEREDB, TRRUST; PMID 15470505, 16166627, 17530707, 20923761, 23042611, 23098564]
- NFKB2+RELB complex induces transcription of [this gene product] [CytReg, ExTRI, GEREDB, TRRUST; PMID 15470505, 16166627, 17530707, 20923761, 23042611, 23098564]
- REL complex induces transcription of [this gene product] [CytReg, ExTRI, GEREDB, TRRUST; PMID 15470505, 16166627, 17530707, 20923761, 23042611, 23098564]
- RELA complex induces transcription of [this gene product] [CytReg, ExTRI, GEREDB, TRRUST; PMID 15470505, 16166627, 17530707, 20923761, 23042611, 23098564]
- RELA+RELB complex induces transcription of [this gene product] [CytReg, ExTRI, GEREDB, TRRUST; PMID 15470505, 16166627, 17530707, 20923761, 23042611, 23098564]
- RELB complex induces transcription of [this gene product] [CytReg, ExTRI, GEREDB, TRRUST; PMID 15470505, 16166627, 17530707, 20923761, 23042611, 23098564]
- REL+RELA complex induces transcription of [this gene product] [CytReg, ExTRI, GEREDB, TRRUST; PMID 15470505, 16166627, 17530707, 20923761, 23042611, 23098564]
- REL+RELB complex induces transcription of [this gene product] [CytReg, ExTRI, GEREDB, TRRUST; PMID 15470505, 16166627, 17530707, 20923761, 23042611, 23098564]
- FOSB+JUN complex induces transcription of [this gene product] [CytReg, ExTRI; PMID 17550983, 21312239, 21465475, 21567400, 23042611]
- FOSB+JUNB complex induces transcription of [this gene product] [CytReg, ExTRI; PMID 17550983, 21312239, 21465475, 21567400, 23042611]
- FOSB+JUND complex induces transcription of [this gene product] [CytReg, ExTRI; PMID 17550983, 21312239, 21465475, 21567400, 23042611]
- FOSL1+JUN complex induces transcription of [this gene product] [CytReg, ExTRI; PMID 17550983, 21312239, 21465475, 21567400, 23042611]
- FOSL1+JUNB complex induces transcription of [this gene product] [CytReg, ExTRI; PMID 17550983, 21312239, 21465475, 21567400, 23042611]
- FOSL1+JUND complex induces transcription of [this gene product] [CytReg, ExTRI; PMID 17550983, 21312239, 21465475, 21567400, 23042611]
- FOSL2+JUN complex induces transcription of [this gene product] [CytReg, ExTRI; PMID 17550983, 21312239, 21465475, 21567400, 23042611]
- FOSL2+JUNB complex induces transcription of [this gene product] [CytReg, ExTRI; PMID 17550983, 21312239, 21465475, 21567400, 23042611]
- FOSL2+JUND complex induces transcription of [this gene product] [CytReg, ExTRI; PMID 17550983, 21312239, 21465475, 21567400, 23042611]
- FOS+JUN complex induces transcription of [this gene product] [CytReg, ExTRI; PMID 17550983, 21312239, 21465475, 21567400, 23042611]
- FOS+JUNB complex induces transcription of [this gene product] [CytReg, ExTRI; PMID 17550983, 21312239, 21465475, 21567400, 23042611]
- FOS+JUND complex induces transcription of [this gene product] [CytReg, ExTRI; PMID 17550983, 21312239, 21465475, 21567400, 23042611]
- JUN complex induces transcription of [this gene product] [CytReg, ExTRI; PMID 17550983, 21312239, 21465475, 21567400, 23042611]
- JUNB complex induces transcription of [this gene product] [CytReg, ExTRI; PMID 17550983, 21312239, 21465475, 21567400, 23042611]
- JUNB+JUND complex induces transcription of [this gene product] [CytReg, ExTRI; PMID 17550983, 21312239, 21465475, 21567400, 23042611]
- JUND complex induces transcription of [this gene product] [CytReg, ExTRI; PMID 17550983, 21312239, 21465475, 21567400, 23042611]
- JUN+JUNB complex induces transcription of [this gene product] [CytReg, ExTRI; PMID 17550983, 21312239, 21465475, 21567400, 23042611]
- JUN+JUND complex induces transcription of [this gene product] [CytReg, ExTRI; PMID 17550983, 21312239, 21465475, 21567400, 23042611]
- SP1 (Transcription factor Sp1) induces transcription of [this gene product] [CytReg, ExTRI, GEREDB, NTNU.Curated; PMID 15808852, 19745163, 21465475, 23098564, 23246486]
- CEBPB (CCAAT/enhancer-binding protein beta) induces transcription of [this gene product] [CytReg, ExTRI, GEREDB, NTNU.Curated; PMID 17656649, 19962993, 23098564, 25453873]
- JUN (Transcription factor Jun) induces transcription of [this gene product] [CytReg, ExTRI; PMID 17550983, 21312239, 21465475]
- RELA (Transcription factor p65) induces transcription of [this gene product] [CytReg, ExTRI, TRRUST, DoRothEA confidence D; PMID 16166627, 17530707, 18310089]
- RELB (Transcription factor RelB) induces transcription of [this gene product] [CytReg, GEREDB; PMID 15470505, 20923761]
- SNAI2 (Zinc finger protein SNAI2) induces transcription of [this gene product] [CytReg, ExTRI, NTNU.Curated, SIGNOR, TRRUST, DoRothEA confidence D; PMID 21182836, 22074556]
- STAT3 (Signal transducer and activator of transcription 3) induces transcription of [this gene product] [CytReg; PMID 25453873, 28072604]
- TP53 (Cellular tumor antigen p53) induces transcription of [this gene product] [CytReg, GEREDB, PAZAR, DoRothEA confidence D; PMID 17108103, 25453873]
- CCDC62 (Coiled-coil domain-containing protein 62) induces transcription of [this gene product] [GOA; PMID 18563714]
- CEBPA (CCAAT/enhancer-binding protein alpha) induces transcription of [this gene product] [CytReg, PAZAR, DoRothEA confidence D; PMID 25453873]
- CTNNB1 (Catenin beta-1) represses transcription of [this gene product] [TFactS; PMID 16132617]
- EBF1 (Transcription factor COE1) induces transcription of [this gene product] [CytReg, GEREDB; PMID 17374609]
- ESR1 (Estrogen receptor) induces transcription of [this gene product] [ARACNe-GTEx, CytReg, GOA, PAZAR, RegNetwork, TRED, TRRUST, DoRothEA confidence A; PMID 18563714]
- ETV5 (ETS translocation variant 5) induces transcription of [this gene product] [CytReg, ExTRI, NTNU.Curated; PMID 19301256]
- FOXC1 (Forkhead box protein C1) induces transcription of [this gene product] [CytReg; PMID 22248045]
- FOXF2 (Forkhead box protein F2) induces transcription of [this gene product] [TRRUST, DoRothEA confidence D; PMID 19562724]
- FOXO3 (Forkhead box protein O3) induces transcription of [this gene product] [CytReg; PMID 25453873]
- HIF1A (Hypoxia-inducible factor 1-alpha) induces transcription of [this gene product] [RegNetwork, TFe, TRED, TRRUST, DoRothEA confidence A; PMID 12384916]
- HMGA1 (High mobility group protein HMG-I/HMG-Y) induces transcription of [this gene product] [CytReg; PMID 25453873]
- MYB (Transcriptional activator Myb) induces transcription of [this gene product] [CytReg, ExTRI, HTRI, HTRIdb, DoRothEA confidence D; PMID 20043041]
- NFKB1 (Nuclear factor NF-kappa-B p105 subunit) induces transcription of [this gene product] [TRRUST, DoRothEA confidence D; PMID 17530707]
- SMAD1 (SMAD family member 1) induces transcription of [this gene product] [CytReg; PMID 25069965]
- SMAD4 (SMAD family member 4) induces transcription of [this gene product] [CytReg; PMID 25069965]
- TCF7L2 (Transcription factor 7-like 2) induces transcription of [this gene product] [Pavlidis2021; PMID 23295773]
- TWIST1 (Twist-related protein 1) induces transcription of [this gene product] [CytReg; PMID 26718114]
- YY1 (Transcriptional repressor protein YY1) induces transcription of [this gene product] [CytReg, ExTRI, NTNU.Curated; PMID 23555743]
- Transcription factors without a cited paper, each induces transcription of [this gene product]: PGR [KEGG-MEDICUS]
- hsa-miR-126 targets the mRNA of [this gene product] [miRTarBase; PMID 23396050]
- hsa-miR-126* targets the mRNA of [this gene product] [miRTarBase; PMID 23396050]
- hsa-miR-146;hsa-miR-146a targets the mRNA of [this gene product] [miRTarBase; PMID 23963696]
- hsa-miR-221 targets the mRNA of [this gene product] [miRTarBase; PMID 28236026]
- hsa-miR-23a-3p targets the mRNA of [this gene product] [miRTarBase, miRecords; PMID 14697198]
- microRNAs without a cited paper, each targets the mRNA of [this gene product]: hsa-miR-140 [miR2Disease]
- Small molecules without a cited paper, each acts on [this gene product]: 2708, 5865, 5978, 657237 [CancerDrugsDB]
- Cleavage at Leu26 by CTSG [HPRD; PMID 11241273]
- Binding partners, no direction known: [this gene product] [HINT, HPRD; PMID 10954912, 17264079, 17357154, 18799424, 20077567, 23812669, 25356720, 28381538, 9618518]; PF4 [BioGRID, HINT; PMID 10233851, 28381538]

Intercellular roles and location: extracellular, intracellular, ligand, receptor, secreted
SIGNOR pathways: GPCR_HCC

Target: CXCL12
Identifier: P48061
Protein name: Stromal cell-derived factor 1